Reaction: S-adenosyl-L-homocysteine + H(+) + Peptide 2-[3-carboxy-3-(methylammonio)propyl]-L-histidine = S-adenosyl-L-methionine + Peptide 2-(3-carboxy-3-aminopropyl)-L-histidine
Mass and charge balanced.
Compounds:
- S-adenosyl-L-homocysteine (MNXM1102167; chebi:57856), C14H20N6O5S, charge 0, SMILES NC1=NC=NC2=C1N=CN2[C@@H]1O[C@H](CSCC[C@H]([NH3+])C(=O)[O-])[C@@H](O)[C@H]1O
- H(+) (MNXM1; mnx:PROTON), H, charge 1, SMILES [H+]
- Peptide 2-[3-carboxy-3-(methylammonio)propyl]-L-histidine (MNXM735138; keggC:C04692), C12H17N5O4*2, charge 0, SMILES [*]NC(=O)[C@H](CC1=CNC(CC[C@H](NC)C(=O)O)=N1)NC([*])=O
- S-adenosyl-L-methionine (MNXM1363767; chebi:59789), C15H23N6O5S, charge 1, SMILES C[S+](CC[C@H]([NH3+])C(=O)[O-])C[C@H]1O[C@@H](N2C=NC3=C2N=CN=C3N)[C@H](O)[C@@H]1O
- Peptide 2-(3-carboxy-3-aminopropyl)-L-histidine (MNXM728560; keggC:C04441), C11H15N5O4*2, charge 0, SMILES [*]NC(=O)[C@H](CC1=CNC(CC[C@H](N)C(=O)O)=N1)NC([*])=O

The same reaction in each source database:
- KEGG: S-Adenosyl-L-methionine + Peptide 2-(3-carboxy-3-aminopropyl)-L-histidine <=> S-Adenosyl-L-homocysteine + Peptide 2-[3-carboxy-3-(methylammonio)propyl]-L-histidine

Names: S-adenosyl-L-methionine:2-(3-carboxy-3-aminopropyl)-L-histidine methyltransferase; diphthine synthase
EC numbers: 2.1.1.98 (diphthine synthase)
Source identifiers: KEGG R04481
MetaNetX MNXR108915
